Regulon: Rv3488 regulon
Organism: Mycobacterium tuberculosis H37Rv
Source: Abasy Atlas
Regulator gene: hypothetical protein

Activated targets (2):
- Rv3488, hypothetical protein: weak evidence
- cofC, 2-phospho-L-lactate guanylyltransferase: weak evidence

Repressed targets (3):
- fadE2, acyl-CoA dehydrogenase FadE2: weak evidence
- dnaG, DNA primase: weak evidence
- vapB14, antitoxin VapB14: weak evidence

Targets with no stated sign (89):
- plcC, phospholipase C: weak evidence
- Rv0541c, integral membrane protein: weak evidence
- rsmG, rRNA small subunit methyltransferase G: weak evidence
- aspC, aspartate aminotransferase: weak evidence
- Rv2323c, hypothetical protein: weak evidence
- ald, L-alanine dehydrogenase: weak evidence
- hadB, (3R)-hydroxyacyl-ACP dehydratase subunit HadB: weak evidence
- Rv1481, membrane protein: weak evidence
- Rv1871c, hypothetical protein: weak evidence
- Rv1719, transcriptional regulator: weak evidence
- Rv2059, hypothetical protein: weak evidence
- Rv2567, alanine/leucine-rich protein: weak evidence
- Rv2566, hypothetical protein: weak evidence
- mce3R, transcriptional repressor Mce3R: weak evidence
- Rv0637, (3R)-hydroxyacyl-ACP dehydratase subunit HadC: weak evidence
- Rv2644c, hypothetical protein: weak evidence
- katG, catalase-peroxidase: weak evidence
- PE_PGRS10, PE-PGRS family protein PE_PGRS10: weak evidence
- mftB, mycofactocin system protein MftB: weak evidence
- fadD15, long-chain-fatty-acid--CoA ligase FadD15: weak evidence
- hbhA, heparin binding hemagglutinin HbhA: weak evidence
- Rv0597c, hypothetical protein: weak evidence
- mpt64, immunogenic protein Mpt64: weak evidence
- ftsX, cell division protein FtsX: weak evidence
- Rv2719c, membrane protein: weak evidence
- dhmA1, haloalkane dehalogenase: weak evidence
- birA, bifunctional biotin operon repressor/biotin--[acetyl-CoA-carboxylase] synthetase: weak evidence
- PE_PGRS7, PE-PGRS family protein PE_PGRS7: weak evidence
- vapC8, ribonuclease VapC8: weak evidence
- sigA, RNA polymerase sigma factor SigA: weak evidence
- Rv3832c, hypothetical protein: weak evidence
- Rv1987, chitinase: weak evidence
- sigD, ECF RNA polymerase sigma factor SigD: weak evidence
- espB, ESX-1 secretion-associated protein EspB: weak evidence
- eccC2, ESX-2 type VII secretion system protein EccC: weak evidence
- lipW, esterase LipW: weak evidence
- glnA1, glutamine synthetase: weak evidence
- vapC9, ribonuclease VapC9: weak evidence
- Rv3833, AraC family transcriptional regulator: weak evidence
- cysE, serine acetyltransferase: weak evidence
- Rv3486, hypothetical protein: weak evidence
- Rv2797c, hypothetical protein: weak evidence
- rpoB, DNA-directed RNA polymerase subunit beta: weak evidence
- grcC2, polyprenyl-diphosphate synthase GrcC: weak evidence
- cysT, sulfate ABC transporter permease CysT: weak evidence
- etfA, electron transfer flavoprotein subunit alpha: weak evidence
- Rv1995, hypothetical protein: weak evidence
- fadD36, fatty-acid--CoA ligase FadD36: weak evidence
- Rv2000, hypothetical protein: weak evidence
- eccB1, ESX-1 secretion system protein EccB: weak evidence
- Rv0275c, transcriptional regulator: weak evidence
- cycA, D-serine/alanine/glycine transporter protein CycA: weak evidence
- glcB, malate synthase: weak evidence
- Rv0276, hypothetical protein: weak evidence
- vapB8, antitoxin VapB8: weak evidence
- vapB2, antitoxin VapB2: weak evidence
- moaC1, cyclic pyranopterin monophosphate synthase accessory protein: weak evidence
- Rv3811, hypothetical protein: weak evidence
- Rv1638A, hypothetical protein: weak evidence
- phoR, two component system response sensor kinase PhoR: weak evidence
- fbpA, diacylglycerol acyltransferase/mycolyltransferase Ag85A: weak evidence
- Rv3747, hypothetical protein: weak evidence
- infA, translation initiation factor IF-1: weak evidence
- esxQ, ESAT-6 like protein EsxQ: weak evidence
- esxR, ESAT-6 like protein EsxR: weak evidence
- kgd, multifunctional 2-oxoglutarate dehydrogenase E1 component /2-oxoglutarate dehydrogenase dihydrolipoyllysine-residue succinyltransferase: weak evidence
- Rv3269, hypothetical protein: weak evidence
- xylB, D-xylulose kinase XylB: weak evidence
- TB18.5, hypothetical protein: weak evidence
- Rv0476, transmembrane protein: weak evidence
- erp, cell surface protein: weak evidence
- PE31, PE family protein PE31: weak evidence
- PE34, PE family protein PE34: weak evidence
- Rv0579, hypothetical protein: weak evidence
- Rv2488c, LuxR family transcriptional regulator: weak evidence
- vapC51, hypothetical protein: weak evidence
- ppe66, PPE family protein PPE66: weak evidence
- ppe63, PPE family protein PPE63: weak evidence
- Rv1999c, transporter: weak evidence
- Rv3212, alanine/valine-rich protein: weak evidence
- Rv1772, hypothetical protein: weak evidence
- Rv2779c, Lrp/AsnC family transcriptional regulator: weak evidence
- ppsA, phthiocerol synthesis polyketide synthase type I PpsA: weak evidence
- Rv0047c, hypothetical protein: weak evidence
- arsC, arsenic-transport integral membrane protein ArsC: weak evidence
- ppe59, PPE family protein PPE59: weak evidence
- alkB, transmembrane alkane 1-monooxygenase AlkB: weak evidence
- Rv3363c, hypothetical protein: weak evidence
- rpmB2, 50S ribosomal protein L28: weak evidence
